Pathway figure: Proposed mechanism underlying the differential effects of N-containing zoledronate and non-N-containing MPMBP, on the inflammatory responses
Paper: Structure-Dependent Effects of Bisphosphonates on Inflammatory Responses in Cultured Neonatal Mouse Calvaria. Keiko Suzuki, et al. Antioxidants (Basel). 2020 Jun;9(6):503. PMC7346192, Scheme 1

Caption: Proposed mechanism underlying the differential effects of N-containing zoledronate and non-N-containing MPMBP, on the inflammatory responses. The hypothesis is based on the experimental findings in the present study and published reports. We hypothesized that persistent inflammation leading to tissue damage might be caused by the signaling pathway as follows: (a) the LPS-stimulated production of O2− by neutrophils; (b) peroxynitrite, which was produced from superoxide anions and NO, freely passes through the cell membrane; and (c) nitration of the tyrosine residue of IκB, which was reported to be a candidate for nitration target [,,]; (d) translocation of activated NF-κB into the nucleus and thereby, (e) upregulation of COX-2 and iNOS mRNA expression, which, in turn, increases the production of (f) PGE2 and (g) NO. This pathway from (a) to (g) is a vicious cycle that leads to persistent inflammation.
